Kinetic measurements of one enzymatic reaction
Homo sapiens: With NAD(+) or NADP(+) as acceptor (EC 1.1.1), CBR4 (Q8N4T8). Source: Human carbonyl reductase 4 is a mitochondrial NADPH-dependent quinone reductase (PMID 19000905).
  forward direction; tissue liver; recombinant; pH 7.4, 25 °C; concentration(NADPH) 0.0001 M, Km(2-Methyl-5-hydroxy-1,4-naphthoquinone) 4.3e-06 M, kcat/Km(2-Methyl-5-hydroxy-1,4-naphthoquinone) 3.167e+04 M^-1 s^-1, kcat 0.135 s^-1
Rattus norvegicus: thioredoxin-disulfide reductase (EC 1.8.1.9), Txnrd1 (O89049). Source: Interactions of quinones with thioredoxin reductase: a challenge to the antioxidant role of the mammalian selenoprotein (PMID 14604985).
  forward direction; rate law Ping Pong; recombinant; pH 7, 25 °C; kcat/Km(2-Methyl-5-hydroxy-1,4-naphthoquinone) 2.1e+04 ± 2000 M^-1 s^-1, concentration(2-Methyl-5-hydroxy-1,4-naphthoquinone) 0 to 5e-05 M, kcat 3.2 ± 0.2 s^-1

Reaction: 2 H+ + 2 NADPH + 2-Methyl-5-hydroxy-1,4-naphthoquinone <-> 2 NADP+ + 2-Methyl-5-hydroxy-hydronaphthoquinone (SABIO-RK)